Organism: Homo sapiens
EC: 3.5.3.15
Location: Cytoplasm
General function: Involved in protein-arginine deiminase activity
Specific function: Catalyzes the deimination of arginine residues of proteins (By similarity).
Domains: PAD (PF03068), PAD_M (PF08527), PAD_N (PF08526)

Reactions:
Protein L-arginine + Water = protein L-citrulline + Ammonia (experimental data)

Associated metabolites:
Calcium; Ammonia; Water; Citrulline (PMID 15854045)

Gene Ontology:
Biological process: peptidyl-citrulline biosynthetic process from peptidyl-arginine
Cellular component: cytoplasm
Component: cytoplasm; intracellular part; cell part
Function: protein-arginine deiminase activity; ion binding; hydrolase activity, acting on carbon-nitrogen (but not peptide) bonds, in linear amidines; cation binding; metal ion binding; binding; catalytic activity; hydrolase activity; hydrolase activity, acting on carbon-nitrogen (but not peptide) bonds; calcium ion binding
Molecular function: protein-arginine deiminase activity; calcium ion binding
Process: metabolic process; peptidyl-amino acid modification; peptidyl-arginine modification; peptidyl-citrulline biosynthetic process from peptidyl-arginine; protein modification process; macromolecule modification; macromolecule metabolic process

References:
PMID 16710414, PMID 15087120, PMID 12392711, PMID 10231032

Protein: Protein-arginine deiminase type-2 (gene PADI2, UniProt Q9Y2J8, HMDBP00684, locus 1p36.13); also called PAD-H19, Peptidylarginine deiminase II, Protein-arginine deiminase type II